Automatic matches of the figure's words to Homo sapiens gene names (unchecked): CTNNB1, LRP6, LRP5, APC, BMP2, SMAD1, SMAD4

Caption: Molecular mechanisms underlying TNSALP-mediated bone marrow stem cells (BMMSC) lineage switching. According to Liu et al. [], overexpressed TNSALP interacts with low-density lipoprotein-related receptors 5 and 6 (LRP5/6) molecules, one of the important elements of the canonical Wnt/β-catenin pathway, to inhibit phosphorylation of glycogen synthase kinase-3β (GSK-3β). As a result, the nuclear location of β-catenin is accelerated, leading to activation of downstream genes that are involved in osteogenesis and controlled by T cell factor-4 (TCF-4)/lymphoid enhancer factor (LEF) (TCF-4/LEF) proteins. These osteogenesis-related downstream genes may also be regulated by the BMP2-related signaling pathway. β-Catenin can also interact with pluripotency-related genes, such as Krüppel-like factor 4 (KLF4), octamer-binding transcription factor-3/4 (OCT-3/4), and sex-determining region Y-box 2 (SOX2). Abbreviations: ALP, alkaline phosphatase; APC, adenomatous polyposis coli tumor suppressor; AXIN, axis inhibition protein; BMP2, bone morphogenetic protein 2; BMPR-IA, bone morphogenetic protein receptor type IA; CAFG, caviunin 7-O-[β-D-apiofuranosyl-(1-6)-β-D-glucopyranoside]; Dvl, dishevelled (Dsh) protein; ERK1/2, extracellular signal-regulated kinase (ERK)1/2; FZD, Frizzled; SMAD 1, SMAD family member 1; SMAD4, SMAD family member 4. This figure was drawn in-house, based on the data shown in the paper of Liu et al. [].
Paper: Tissue-Nonspecific Alkaline Phosphatase, a Possible Mediator of Cell Maturation: Towards a New Paradigm. Masahiro Sato, et al. Cells. 2021 Dec;10(12):3338. PMC8699127, F4
Pathway figure: Tissue-Nonspecific Alkaline Phosphatase, a Possible Mediator of Cell Maturation: Towards a New Paradigm
